# Coq7, coenzyme Q7 homolog, ubiquinone (yeast) (Rattus norvegicus)

Lipid-related gene in the LIPID MAPS Proteome Database (LMP012484). Gene ID 25249.

Alternate names: ubiquinone biosynthesis protein COQ7 homolog; demethyl-Q 7; timing protein clk-1 homolog; coenzyme Q biosynthesis protein 7 homolog; Coenzyme q (ubiquinone) biosynthetic enzyme (DHPB methyltransferase) 7;
Map Location: 1q35
Summary: may play a roel in ubiquinone biosynthesis [RGD, Feb 2006]
Cofactor: Name=Fe cation; Xref=ChEBI:CHEBI:24875; Evidence={ECO:0000250}; Note=Binds 2 iron ions per subunit. {ECO:0000250};
Function: Involved in lifespan determination in ubiquinone- independent manner. Involved in ubiquinone biosynthesis. Potential central metabolic regulator (By similarity). {ECO:0000250}.
Pathway: Cofactor biosynthesis; ubiquinone biosynthesis.
Similarity: Belongs to the COQ7 family. {ECO:0000305}.
Subcellular Location: Mitochondrion inner membrane; Peripheral membrane protein; Matrix side. Note=Synthesized as a preprotein that is imported into the mitochondrial matrix, where the sequence is cleaved off and the mature protein becomes loosely associated with the inner membrane. {ECO:0000250}.
Subunit: Interacts with ADCK4 and COQ6. {ECO:0000250}.
KEGG pathways: Metabolic pathways; Ubiquinone and other terpenoid-quinone biosynthesis; Ubiquinone biosynthesis, eukaryotes, 4-hydroxybenzoate => ubiquinone
GO function: metal ion binding (IEA)
GO process: oxidation-reduction process (IEA); response to drug (IEP); ubiquinone biosynthetic process (IGI)
GO component: mitochondrial inner membrane (IEA)
Domains: Ferritin-like superfamily; Ubiquinone biosynthesis protein Coq7